ZNF362 (zinc finger protein 362)
Signalling relations curated in SPIKE. Organism: Homo sapiens.

- Upstream: MYC inhibits (-) ZNF362 by transcription regulation. MYC putative target genes [Zeller 2006, PMID 17093053]